Microbiome series
Microbiome series. J. Mark Brown, et al. Nat Rev Microbiol. ;16(3):171-181. PMC5885760, F2

Postprandial delivery of choline, phosphatidylcholine (PC), carnitine, γ-butyrobetaine, and likely other methylamine-containing source nutrient gut microbes provides substrate for the gut-microbial-mediated production of trimethylamine (TMA). Microbial TMA lyase enzymes (CutC/D, CntA/B, and YeaW/X) can then generate TMA, which enters the portal circulation and is ultimately delivered to the host liver. The host flavin-containing monooxygenase (FMO) family of enzymes, especially FMO3, can then convert TMA to TMAO. TMAO can then promote atherosclerosis, thrombosis, heart failure, insulin resistance, and kidney disease via tissue or cell type-specific reprogramming. Through an unknown receptor-mediated sensing mechanism (indicated as TMAO sensor), TMAO drives cell-specific signaling events that promote CVD pathogenesis. In platelets, TMAO rapidly enhances stimulus-induced calcium (Ca2+) release, which signals to drive pro-thrombotic programmes. In endothelial and smooth muscle cells TMAO rapidly activates mitogen-activated protein kinase (MAPK) and nuclear factor kappa B (NF-kB) to promote the expression of adhesion molecules such as ICAM and E-selectin. In addition, TMAO can signal through currently unidentified pathways to regulate increased macrophage foam cell formation. TMAO can also initiate profibrotic programmes in the heart and kidney via a transforming growth factor β (TGFβ) – phospho-SMAD3 signaling axis. Collectively, these cellular events converge to promote atherosclerosis, thrombotic vascular disease, and associated renal impairment.

Possible Homo sapiens genes, matched automatically to the figure's text: FMO3, CUTC, SMAD3
